# Hetacillin potassium (JAN/USAN)
KEGG drug D02203
Also called: Hetacin-K (TN)

Properties:
  Formula: C19H22N3O4S. K
  Exact mass: 427.0968
  Mol weight: 427.56

Efficacy:
  Antibacterial, Cell wall biosynthesis inhibitor

Targets:
  penicillin binding protein

Pathways of the targets:
  Peptidoglycan biosynthesis (ko00550)

Class:
  Antibacterial
  DG01710  beta-Lactam antibiotic
  DG01713  Penicillin skeleton group
  DG01480  Penicillin
  DG01780  Extended spectrum penicillin

Classification:
  Anatomical Therapeutic Chemical (ATC) classification > J ANTIINFECTIVES FOR SYSTEMIC USE > J01 ANTIBACTERIALS FOR SYSTEMIC USE > J01C BETA-LACTAM ANTIBACTERIALS, PENICILLINS > J01CA Penicillins with extended spectrum > J01CA18 Hetacillin
  Drug groups > Antibacterial > DG01710  beta-Lactam antibiotic > DG01713  Penicillin skeleton group > DG01480  Penicillin > DG00532  Hetacillin
  Drug groups > Antibacterial > DG01780  Extended spectrum penicillin > DG00532  Hetacillin
  Antimicrobials > Antibacterials > Cell wall biosynthesis inhibitor, beta-lactam > Extended spectrum penicillin

Comment:
  Active form of prodrug: Ampicillin
  Same as: C13980
  ATC code: J01CA18
  Chemical structure group: DG00532

Cross-references:
  CAS: 5321-32-4
  PubChem: 7849263
  ChEBI: 34789
  LigandBox: D02203
  J-GLOBAL: J147.310G
